Avobenzone (USP/INN)
KEGG drug D03015

[Properties]
- Formula: C20H22O3
- Exact mass: 310.1569
- Mol weight: 310.39

[Efficacy]
- Ultraviolet screen

[Comment]
- Comonent of Shade uvaguard (TN)

[Cross-references]
- CAS: 70356-09-1
- PubChem: 17397171
- LigandBox: D03015
- NIKKAJI: J149.841J
